Text mining of the figure suggests these Homo sapiens genes: SERPINF1, PRKAA1, PRKAA2, PRKAB1, PRKAB2, PRKAG1, PRKAG2, PRKAG3, SLC12A3, TSC1, TESC, TSC2, ULK1, MTOR

Caption: PEDF inhibits the expression and activation of AMPK, leading to suppression of ULK1 directly and indirectly via the TSC-mTOR pathway. Ultimately, PEDF induces autophagy inhibition and suppresses cell proliferation in non-small cell lung cancer cells. PEDF, pigment epithelium-derived factor; AMPK, adenosine 5′-monophosphate-activated protein kinase; ULK1, Unc-51 like autophagy-activated kinase 1.
Paper: PEDF inhibits non-small cell lung cancer proliferation by suppressing autophagy through downregulation of AMPK-ULK1 signaling. Haoran Miao, et al. Oncol Rep. 2022 Dec;48(6):219. PMC9641708, F6
Pathway figure: PEDF inhibits non-small cell lung cancer proliferation by suppressing autophagy through downregulation of AMPK-ULK1 signaling
